# lysophosphatidylcholine
Type: metabolite

Targets:
ASIC3 [ASIC3] (activator, partial agonist; pEC50 5.4; human; PMID 26772186)
K2P10.1 [KCNK10] (activator; human; PMID 10880510)
TRPC5 [TRPC5] (activator, non-selective; human)
TRPC6 [TRPC6] (activator, non-selective; human)
TRPV2 [Trpv2] (activator, activation; mouse; PMID 21147993, 19321128)